Organism: Homo sapiens
Source: HGNC, functional category of intercellular communication
Parent category: secreted peptidase inhibitor

Members (6):
ITIH1, ITIH2, ITIH3, ITIH4, ITIH5, ITIH6

Category: inter alpha trypsin inhibitor